Pathway figure: Plant metabolic pathways stemming from L-phenylalanine and L-tyrosine
Paper: The chemical signatures underlying host plant discrimination by aphids. David P. Hopkins, et al. Sci Rep. 2017;7:8498. PMC5561273, F3

Caption: Plant metabolic pathways stemming from L-phenylalanine and L-tyrosine. Colour represents the abundance difference between the three most divergent Medicago (M. sativa (n = 6), M. littoralis (n = 6), M. orbicularis (n = 6)) and Trifolium species (T.pratense (n = 5), T. nigrescens (n = 6), T. repens (n = 7)) for the discrimination LD1 score (log(fold change) in the mean % TIC of the m/z bin putatively associated with the compound). The pathway is based on the M. truncatula pathway in the KEGG database (www.genome.jp/kegg/pathway.html). Significance was tested by comparing the difference in the combined log %TIC between the Medicago and Trifolium groups using a linear regression model (using lm() function in R). Compounds underlined are those with putative m/z bins identified in RF models for both discrimination and overall acceptance.
